Pathway: LPS lipid A biosynthesis
Organism: Burkholderia ambifaria (strain ATCC BAA-244 / DSM 16087 / CCUG 44356 / LMG 19182 / AMMD) (Burkholderia cepacia (strain AMMD))

Class: Bacterial outer membrane biogenesis

Member: Bifunctional protein GlmU, gene glmU (Bamb_3028), UniProt Q0BB89, EC 2.7.7.23, 2.3.1.157
  alpha-D-glucosamine 1-phosphate + acetyl-CoA = N-acetyl-alpha-D-glucosamine 1-phosphate + CoA + H(+) [RHEA:13725]
  N-acetyl-alpha-D-glucosamine 1-phosphate + UTP + H(+) = UDP-N-acetyl-alpha-D-glucosamine + diphosphate [RHEA:13509]
  Cofactors: Mg(2+)
  Location: Cytoplasm
  Function: Catalyzes the last two sequential reactions in the de novo biosynthetic pathway for UDP-N-acetylglucosamine (UDP-GlcNAc). The C-terminal domain catalyzes the transfer of acetyl group from acetyl coenzyme A to glucosamine-1-phosphate (GlcN-1-P) to produce N-acetylglucosamine-1-phosphate (GlcNAc-1-P), which is converted into UDP-GlcNAc by the transfer of uridine 5-monophosphate (from uridine 5-triphosphate), a reaction catalyzed by the N-terminal domain.
  Evidence for the pathway: by sequence model
Member: Lipid-A-disaccharide synthase, gene lpxB (Bamb_2039), UniProt Q0BE28, EC 2.4.1.182
  a lipid X + a UDP-2-N,3-O-bis[(3R)-3-hydroxyacyl]-alpha-D-glucosamine = a lipid A disaccharide + UDP + H(+) [RHEA:67828]
  Function: Condensation of UDP-2,3-diacylglucosamine and 2,3-diacylglucosamine-1-phosphate to form lipid A disaccharide, a precursor of lipid A, a phosphorylated glycolipid that anchors the lipopolysaccharide to the outer membrane of the cell.
  Evidence for the pathway: by sequence model
Member: UDP-3-O-acylglucosamine N-acyltransferase, gene lpxD (Bamb_2042), UniProt Q0BE25, EC 2.3.1.191
  a UDP-3-O-[(3R)-3-hydroxyacyl]-alpha-D-glucosamine + a (3R)-hydroxyacyl-[ACP] = a UDP-2-N,3-O-bis[(3R)-3-hydroxyacyl]-alpha-D-glucosamine + holo-[ACP] + H(+) [RHEA:53836]
  Evidence for the pathway: by sequence model
